Pathway figure: Anticancer molecular mechanisms of PPs
Paper: Natural Polyphyllins (I, II, D, VI, VII) Reverses Cancer Through Apoptosis, Autophagy, Mitophagy, Inflammation, and Necroptosis. Bashir Ahmad, et al. Onco Targets Ther. 2021;14:1821-1841. PMC7956893, F2
Text mining of the figure suggests these Homo sapiens genes: EIF2A, MTOR, ATF4

Caption: Anticancer molecular mechanisms of PPs. (A) In the PI3K/AKT/mTOR pathway, PI3K, PI3Kc2b, Akt, and mTOR are downregulated while Bax and caspase-3,9 and upregulated, leading to cell apoptosis. (B) In the ER stress pathway, PPI upregulates UPR, p-ERK, Bip, elF2α, ATF-4, and CHOP. PPD upregulates Bip/GRP78, PDI, and CHOP. Once CHOP becomes activated, it enters the nucleus and regulates UPR target genes, resulting in apoptosis. (C) In the JNK signaling pathway, PPI and PPD activate JNK and c-jun expression and result in cell apoptosis, while JNK inhibitor (SP600125) reverses the apoptosis.
